an N(4)-{beta-D-GlcNAc-(1->2)-alpha-D-Man-(1->3)-[alpha-D-Man-(1->6)]-beta-D-Man-(1->4)-beta-D-GlcNAc-(1->4)-beta-D-GlcNAc}-L-asparaginyl-[protein] + GDP-beta-L-fucose = an N(4)-{beta-D-GlcNAc-(1->2)-alpha-D-Man-(1->3)-[alpha-D-Man-(1->6)]-beta-D-Man-(1->4)-beta-D-GlcNAc-(1->4)-[alpha-L-Fuc-(1->6)]-beta-D-GlcNAc}-L-asparaginyl-[protein] + GDP + H(+)
Rhea reaction RHEA:84135

Left side:
- an N(4)-{beta-D-GlcNAc-(1->2)-alpha-D-Man-(1->3)-[alpha-D-Man-(1->6)]-beta-D-Man-(1->4)-beta-D-GlcNAc-(1->4)-beta-D-GlcNAc}-L-asparaginyl-[protein]: GENERIC:14369; reactive part an N(4)-{beta-D-GlcNAc-(1->2)-alpha-D-Man-(1->3)-[alpha-D-Man-(1->6)]-beta-D-Man-(1->4)-beta-D-GlcNAc-(1->4)-beta-D-GlcNAc}-L-Asn residue (CHEBI:60615)
- GDP-beta-L-fucose [GDP-β-L-fucose(2−)]: CHEBI:57273; formula C16H23N5O15P2, charge -2; SMILES C[C@@H]1O[C@H](OP(=O)([O-])OP(=O)([O-])OC[C@H]2O[C@@H](n3cnc4c(=O)[nH]c(N)nc43)[C@H](O)[C@@H]2O)[C@@H](O)[C@H](O)[C@@H]1O
Right side:
- an N(4)-{beta-D-GlcNAc-(1->2)-alpha-D-Man-(1->3)-[alpha-D-Man-(1->6)]-beta-D-Man-(1->4)-beta-D-GlcNAc-(1->4)-[alpha-L-Fuc-(1->6)]-beta-D-GlcNAc}-L-asparaginyl-[protein]: GENERIC:20310; reactive part an N(4)-{beta-D-GlcNAc-(1->2)-alpha-D-Man-(1->3)-[alpha-D-Man-(1->6)]-beta-D-Man-(1->4)-beta-D-GlcNAc-(1->4)-[alpha-L-Fuc-(1->6)]-beta-D-GlcNAc}-L-Asn residue (CHEBI:233624)
- GDP [GDP(3−)]: CHEBI:58189; formula C10H12N5O11P2, charge -3; SMILES Nc1nc2c(ncn2[C@@H]2O[C@H](COP(=O)([O-])OP(=O)([O-])[O-])[C@@H](O)[C@H]2O)c(=O)[nH]1
- H(+) [hydron]: CHEBI:15378; formula H, charge 1; SMILES [H+]
Reaction SMILES (left to right): *N[C@@H](CC(=O)N[C@@H]1O[C@H](CO)[C@@H](O[C@@H]2O[C@H](CO)[C@@H](O[C@@H]3O[C@H](CO[C@H]4O[C@H](CO)[C@@H](O)[C@H](O)[C@@H]4O)[C@@H](O)[C@H](O[C@H]4O[C@H](CO)[C@@H](O)[C@H](O)[C@@H]4O[C@@H]4O[C@H](CO)[C@@H](O)[C@H](O)[C@H]4NC(C)=O)[C@@H]3O)[C@H](O)[C@H]2NC(C)=O)[C@H](O)[C@H]1NC(C)=O)C(*)=O.C[C@@H]1O[C@H](OP(=O)([O-])OP(=O)([O-])OC[C@H]2O[C@@H](N3/C=N\C4=C3N=C(N)NC4=O)[C@H](O)[C@@H]2O)[C@@H](O)[C@H](O)[C@@H]1O>>*N[C@@H](CC(=O)N[C@@H]1O[C@H](CO[C@]2([H])O[C@@H](C)[C@@H](O)[C@@H](O)[C@@H]2O)[C@@H](O[C@@H]2O[C@H](CO)[C@@H](O[C@@H]3O[C@H](CO[C@H]4O[C@H](CO)[C@@H](O)[C@H](O)[C@@H]4O)[C@@H](O)[C@H](O[C@H]4O[C@H](CO)[C@@H](O)[C@H](O)[C@@H]4O[C@@H]4O[C@H](CO)[C@@H](O)[C@H](O)[C@H]4NC(C)=O)[C@@H]3O)[C@H](O)[C@H]2NC(C)=O)[C@H](O)[C@H]1NC(C)=O)C(*)=O.NC1=NC2=C(N=CN2[C@@H]2O[C@H](COP(=O)([O-])OP(=O)([O-])[O-])[C@@H](O)[C@H]2O)C(=O)N1.[H+]
Status: approved, chemically balanced.

Enzymes curated in Swiss-Prot (8 proteins, 8 organisms):
- Homo sapiens (Human): FUT8, Alpha-(1,6)-fucosyltransferase (Q9BYC5; physiological direction left-to-right; experimental; PMID:36280670)
- Bos taurus (Bovine): FUT8, Alpha-(1,6)-fucosyltransferase (Q9N0W2; physiological direction left-to-right; by similarity)
- Canis lupus familiaris (Dog) (Canis familiaris): FUT8, Alpha-(1,6)-fucosyltransferase (Q659X0; physiological direction left-to-right; by similarity)
- Mus musculus (Mouse): Fut8, Alpha-(1,6)-fucosyltransferase (Q9WTS2; physiological direction left-to-right; by similarity)
- Pan troglodytes (Chimpanzee): FUT8, Alpha-(1,6)-fucosyltransferase (Q6EV77; physiological direction left-to-right; by similarity)
- Pongo abelii (Sumatran orangutan) (Pongo pygmaeus abelii): FUT8, Alpha-(1,6)-fucosyltransferase (Q5NVB3; physiological direction left-to-right; by similarity)
- Rattus norvegicus (Rat): Fut8, Alpha-(1,6)-fucosyltransferase (Q6EV76; physiological direction left-to-right; by similarity)
- Sus scrofa (Pig): FUT8, Alpha-(1,6)-fucosyltransferase (P79282; physiological direction left-to-right; by similarity)

Literature: PMID:36280670
